MNXR167329: reaction in the MetaNetX namespace

Reaction: (5Z,8Z,11Z,14Z)-eicosatetraenoyl-CoA + a 1-acyl-sn-glycero-3-phosphocholine = 1-acyl-2-(5Z,8Z,11Z,14Z-eicosatetraenoyl)-sn-glycero-3-phosphocholine + CoA
Not balanced or not checked.

The same reaction in each source database:
- Rhea 37559: a 1-acyl-sn-glycero-3-phosphocholine + (5Z,8Z,11Z,14Z)-eicosatetraenoyl-CoA = 1-acyl-2-(5Z,8Z,11Z,14Z-eicosatetraenoyl)-sn-glycero-3-phosphocholine + CoA
